Organism: Desulfitobacterium hafniense (strain Y51)

Sub-pathway: (R)-pantoate from 3-methyl-2-oxobutanoate
Step 1 of 2: 3-methyl-2-oxobutanoate hydroxymethyltransferase, gene panB (DSY0428), UniProt Q250S5, EC 2.1.2.11
  (6R)-5,10-methylene-5,6,7,8-tetrahydrofolate + 3-methyl-2-oxobutanoate + H2O = 2-dehydropantoate + (6S)-5,6,7,8-tetrahydrofolate [RHEA:11824]
  Cofactors: Mg(2+)
  Location: Cytoplasm
  Function: Catalyzes the reversible reaction in which hydroxymethyl group from 5,10-methylenetetrahydrofolate is transferred onto alpha-ketoisovalerate to form ketopantoate.
  Evidence for the pathway: by sequence model

Sub-pathway: beta-alanine from L-aspartate
Step 1 of 1: Aspartate 1-decarboxylase, gene panD (DSY0212), UniProt Q251P1, EC 4.1.1.11
  L-aspartate + H(+) = beta-alanine + CO2 [RHEA:19497]
  Cofactors: pyruvate
  Location: Cytoplasm
  Evidence for the pathway: by sequence model

Sub-pathway: (R)-pantothenate from (R)-pantoate and beta-alanine
Step 1 of 1: Pantothenate synthetase, gene panC (DSY0211), UniProt Q251P2, EC 6.3.2.1
  (R)-pantoate + beta-alanine + ATP = (R)-pantothenate + AMP + diphosphate + H(+) [RHEA:10912]
  Location: Cytoplasm
  Function: Catalyzes the condensation of pantoate with beta-alanine in an ATP-dependent reaction via a pantoyl-adenylate intermediate.
  Evidence for the pathway: by sequence model

Pathway: (R)-pantothenate biosynthesis (cofactor biosynthesis) in Desulfitobacterium hafniense (strain Y51).
